MNXR171600: reaction in the MetaNetX namespace

Reaction: reduced [NADPH--hemoprotein reductase] + (-)-tabersonine + O2 = oxidized [NADPH--hemoprotein reductase] + lochnericine + H2O
Not balanced or not checked.

The same reaction in each source database:
- Rhea 61056: (-)-tabersonine + reduced [NADPH--hemoprotein reductase] + O2 = lochnericine + oxidized [NADPH--hemoprotein reductase] + H2O + H(+)
